# KDM3B (lysine demethylase 3B)

Organism: Homo sapiens
Source: OmniPath curated transcription factor targets

Targets, with the resources that list them (2):
- PPARA (peroxisome proliferator activated receptor alpha): CollecTRI, SIGNOR; PMID 19194461
- UCP1 (uncoupling protein 1): CollecTRI, KEGG, SIGNOR; PMID 19194461
